L-galactose 1-phosphate phosphatase
Rhea reaction RHEA:26349

Enzyme classification: EC 3.1.3.93, L-galactose 1-phosphate phosphatase
Equation: beta-L-galactose 1-phosphate + H2O = L-galactose + phosphate
Left side:
- beta-L-galactose 1-phosphate [β-L-galactose 1-phosphate(2−)]: CHEBI:75522; formula C6H11O9P, charge -2; SMILES O=P([O-])([O-])O[C@H]1O[C@@H](CO)[C@@H](O)[C@@H](O)[C@@H]1O
- H2O [water]: CHEBI:15377; formula H2O, charge 0; SMILES O
Right side:
- L-galactose [L-galactopyranose]: CHEBI:37619; formula C6H12O6, charge 0; SMILES OC[C@@H]1OC(O)[C@@H](O)[C@H](O)[C@@H]1O
- phosphate [hydrogenphosphate]: CHEBI:43474; formula HO4P, charge -2; SMILES O=P([O-])([O-])O
Reaction SMILES (left to right): O=P([O-])([O-])O[C@H]1O[C@@H](CO)[C@@H](O)[C@@H](O)[C@@H]1O.[H]O[H]>>OC[C@@H]1OC(O)[C@@H](O)[C@H](O)[C@@H]1O.O=P([O-])([O-])O
Status: approved, chemically balanced.
Gene Ontology function: GO:0010347 L-galactose-1-phosphate phosphatase activity
Cross-references: MetaCyc RXNQT-4142; KEGG R07674

Enzymes curated in Swiss-Prot (2 proteins, 1 organisms):
- Arabidopsis thaliana (Mouse-ear cress): HISN7, Bifunctional phosphatase IMPL2, chloroplastic (Q6NPM8; experimental; PMID:19339506); VTC4, Inositol-phosphate phosphatase (Q9M8S8; experimental; PMID:15550539, PMID:19339506)

Literature: PMID:19339506, PMID:20023146, PMID:15550539, PMID:16595667
